Organism: Brucella canis (strain ATCC 23365 / NCTC 10854 / RM-666)

Member: Anhydro-N-acetylmuramic acid kinase, gene anmK (BCAN_A0938), UniProt A9MAU6, EC 2.7.1.170
  1,6-anhydro-N-acetyl-beta-muramate + ATP + H2O = N-acetyl-D-muramate 6-phosphate + ADP + H(+) [RHEA:24952]
  Evidence for the pathway: by sequence model

Pathway: 1,6-anhydro-N-acetylmuramate degradation (amino-sugar metabolism) in Brucella canis (strain ATCC 23365 / NCTC 10854 / RM-666).
